rimomycin A, rimomycin B, rimomycin C biosynthetic gene cluster from Streptomyces sp. WAC 06783 (MIBiG BGC0002637)

Organism: Streptomyces sp. WAC 06783 (NCBI taxon 2203211)
Biosynthetic class: NRPS, Type I
Locus: QHJP01000004.1, positions 67545-143104. Evidence linking the locus to the compound: Heterologous expression; Gene expression correlated with compound production
Annotation: completeness unknown, quality questionable.

Compounds
- rimomycin A: bioactivity: antibacterial, inhibitor
- rimomycin B: bioactivity: antibacterial, inhibitor
- rimomycin C: bioactivity: antibacterial, inhibitor

Assembly line
Modules named Unk have no recorded position, so they may be out of order or listed twice.
Module Unk01 on DMH18_08080 (NRPS type1): adenylation selecting 4-hydroxyphenylglycine [Sequence-based prediction; Mass spectrometry]
Module Unk02 on DMH18_08085 (NRPS type1): adenylation selecting 4-hydroxyphenylglycine [Sequence-based prediction; Mass spectrometry]
Module Unk03 on DMH18_08085 (NRPS type1): adenylation selecting 4-hydroxyphenylglycine [Sequence-based prediction; Mass spectrometry]
Module Unk04 on DMH18_08085 (NRPS type1): adenylation selecting tyrosine [Sequence-based prediction; Mass spectrometry]
Module Unk05 on DMH18_08090 (NRPS type1): adenylation selecting 4-hydroxyphenylglycine [Sequence-based prediction; Mass spectrometry]
Module Unk06 on DMH18_08095 (NRPS type1): adenylation selecting 4-hydroxyphenylglycine [Sequence-based prediction; Mass spectrometry]
Module Unk07 on DMH18_08095 (NRPS type1): adenylation selecting tryptophan [Sequence-based prediction; Mass spectrometry]

Genes, in cluster order
- DMH18_08000 (RSO11539.1): phospholipase C, phosphocholine-specific
- DMH18_08005 (RSO11540.1): hypothetical protein
- DMH18_08010 (RSO11789.1): amino acid permease. predicted role: biosynthetic, additional
- DMH18_08015 (RSO11541.1): GNAT family N-acetyltransferase
- DMH18_08020 (RSO11542.1): lantibiotic ABC transporter
- DMH18_08025 (RSO11543.1): RNA polymerase subunit sigma-70. predicted role: regulatory
- DMH18_08030 (RSO11544.1): prephenate dehydrogenase
- DMH18_08035 (RSO11545.1): GntR family transcriptional regulator. predicted role: biosynthetic, additional; domain order Aminotran_1_2
- hppD (DMH18_08040, RSO11546.1): 4-hydroxyphenylpyruvate dioxygenase
- DMH18_08045 (RSO11547.1): alpha-hydroxy-acid oxidizing protein
- DMH18_08050 (RSO11548.1): ferredoxin. predicted role: other
- DMH18_08055 (RSO11549.1): cytochrome P450. predicted role: biosynthetic, additional; domains p450
- DMH18_08060 (RSO11790.1): cytochrome P450. predicted role: biosynthetic, additional; domains p450
- DMH18_08065 (RSO11550.1): tryptophan halogenase. predicted role: biosynthetic, additional; domains Trp_halogenase
- DMH18_08070 (RSO11551.1): sodium:proton antiporter. predicted role: transport
- DMH18_08075 (RSO11552.1): MbtH family protein. predicted role: biosynthetic, additional
- DMH18_08080 (RSO11553.1): non-ribosomal peptide synthetase. predicted role: biosynthetic; domain order NRPS-COM_Nterm - Cglyc - AMP-binding - PCP - X - AMP-binding - Thioesterase
- DMH18_08085 (RSO11554.1): non-ribosomal peptide synthetase. predicted role: biosynthetic; domain order NRPS-COM_Nterm - Cglyc - AMP-binding - PCP - Epimerization - TIGR01720 - Cglyc - AMP-binding - PCP - Epimerization - TIGR01720 - Cglyc - AMP-binding - nMT - PCP - Epimerization - NRPS-COM_Cterm
- DMH18_08090 (RSO11555.1): non-ribosomal peptide synthetase. predicted role: biosynthetic; domain order NRPS-COM_Nterm - Cglyc - AMP-binding - PCP - Epimerization - TIGR01720 - NRPS-COM_Cterm
- DMH18_08095 (RSO11556.1): non-ribosomal peptide synthetase. predicted role: biosynthetic; domain order Condensation_Starter - AMP-binding - PCP - Epimerization - Cglyc - AMP-binding - PCP - Epimerization - TIGR01720 - NRPS-COM_Cterm
- DMH18_08100 (RSO11557.1): ABC transporter. predicted role: transport
- DMH18_08105 (RSO11558.1): streptomycin biosynthesis protein
- DMH18_08110 (RSO11559.1): transposase
- aroF (DMH18_08115, RSO11560.1): 3-deoxy-7-phosphoheptulonate synthase
- DMH18_08120 (RSO11561.1): hypothetical protein. predicted role: regulatory
- DMH18_08125 (RSO11562.1): hypothetical protein. predicted role: other
- DMH18_08130 (RSO11563.1): hypothetical protein
- DMH18_08140 (RSO11564.1): acetolactate synthase. predicted role: biosynthetic, additional; domains TPP_enzyme_N, TPP_enzyme_C
- frc (DMH18_08145, RSO11565.1): formyl-CoA transferase. predicted role: biosynthetic, additional

References: PMID 35647273